A drug

Properties:
Formula: C20H26N2O4
Exact mass: 358.1893
Mol weight: 358.43

Efficacy:
Prokinetic, Dopamine receptor antagonist

Targets:
DRD2
ACHE

Pathways of the targets:
Neuroactive ligand-receptor interaction (hsa04080)
Cholinergic synapse (hsa04725)
Dopaminergic synapse (hsa04728)

Metabolism:
Enzyme: FMO1, FMO3

Class:
Neuropsychiatric agent
DG01595  Cholinesterase inhibitor
DG01593  Acetylcholinesterase inhibitor
DG01594  Butyrylcholinesterase inhibitor
Gastrointestinal agent
DG01763  Propulsive
Metabolizing enzyme substrate
DG03306  FMO substrate
DG03191  FMO1 substrate
DG02950  FMO3 substrate

This drug is Itopride (INN).
KEGG drug D08094

Classification:
Anatomical Therapeutic Chemical (ATC) classification > A ALIMENTARY TRACT AND METABOLISM > A03 DRUGS FOR FUNCTIONAL GASTROINTESTINAL DISORDERS > A03F PROPULSIVES > A03FA Propulsives > A03FA07 Itopride
Drug groups > Neuropsychiatric agent > DG01595  Cholinesterase inhibitor > DG01593  Acetylcholinesterase inhibitor > DG01395  Itopride
Drug groups > Neuropsychiatric agent > DG01595  Cholinesterase inhibitor > DG01594  Butyrylcholinesterase inhibitor > DG01395  Itopride
Drug groups > Gastrointestinal agent > DG01763  Propulsive > DG01395  Itopride
Drug groups > Metabolizing enzyme substrate > DG03306  FMO substrate > DG03191  FMO1 substrate > DG01395  Itopride
Drug groups > Metabolizing enzyme substrate > DG03306  FMO substrate > DG02950  FMO3 substrate > DG01395  Itopride
Target-based classification of drugs > G Protein-coupled receptors > Rhodopsin family > Dopamine > DRD2
Target-based classification of drugs > Enzymes > Hydrolases (EC3) > Carboxylic-ester hydrolases > ACHE
Drug metabolizing enzymes and transporters [br08309.html] > Drug metabolizing enzymes

Comment:
Benzamide derivative
ATC code: A03FA07
Chemical structure group: DG01395
Product (DG01395): D02729<JP>

Cross-references:
CAS: 122898-67-3
PubChem: 96024784
LigandBox: D08094
J-GLOBAL: J354.055C
